Ortholog: tylactone mycaminosyltransferase
KEGG ortholog K15989
Symbol: tylMII
EC: 2.4.1.316

Reactions catalysed:
Tylactone + dTDP-D-mycaminose <=> 5-O-beta-D-Mycaminosyltylactone + dTDP (R06450)

Pathways:
Biosynthesis of 12-, 14- and 16-membered macrolides (map00522)
Type I polyketide structures (map01052)
Metabolic pathways (map01100)
Biosynthesis of secondary metabolites (map01110)

Modules:
Tylosin biosynthesis, methylmalonyl-CoA + malonyl-CoA => tylactone => tylosin (M00773)

Functional classification:
KEGG Orthology (KO) > Brite Hierarchies > Protein families: metabolism > Polyketide biosynthesis proteins
Enzymes > 2. Transferases > 2.4  Glycosyltransferases > 2.4.1  Hexosyltransferases > 2.4.1.316  tylactone mycaminosyltransferase
Polyketide biosynthesis proteins > Polyketide tailoring proteins > Glycosyltransferase

Cross-references:
CAZy: GT1

References:
Rawlings BJ. Type I polyketide biosynthesis in bacteria (part B). Nat Prod Rep 18:231-81 (2001) doi:10.1039/B100191O
Gandecha AR et al. Analysis of four tylosin biosynthetic genes from the tylLM region of the Streptomyces fradiae genome. Gene 184:197-203 (1997) PMID:9031628
Melancon CE 3rd et al. Characterization of tylM3/tylM2 and mydC/mycB pairs required for efficient glycosyltransfer in macrolide antibiotic biosynthesis. J Am Chem Soc 126:16726-7 (2004) doi:10.1021/ja043900e
